Ortholog: undecaprenyl-diphosphatase
KEGG ortholog K19302
Symbol: bcrC
EC: 3.6.1.27

## Reactions catalysed
  di-trans,poly-cis-Undecaprenyl diphosphate + H2O <=> di-trans,poly-cis-Undecaprenyl phosphate + Orthophosphate (R05627)

## Pathways
  Peptidoglycan biosynthesis (map00550)
  Teichoic acid biosynthesis (map00552)

## Functional classification
  KEGG Orthology (KO) > Brite Hierarchies > Protein families: metabolism > Peptidoglycan biosynthesis and degradation proteins
  Enzymes > 3. Hydrolases > 3.6  Acting on acid anhydrides > 3.6.1  In phosphorus-containing anhydrides > 3.6.1.27  undecaprenyl-diphosphate phosphatase
  Peptidoglycan biosynthesis and degradation proteins > Precursor biosynthesis > Diphosphatase

## Genes in model organisms
  Escherichia coli K-12 MG1655: ybjG
  Bacillus subtilis subsp. subtilis 168: bcrC

## Cross-references
  COG: COG0671
  GO: 0050380

## References
  Bernard R et al. YtsCD and YwoA, two independent systems that confer bacitracin resistance to Bacillus subtilis. FEMS Microbiol Lett 228:93-7 (2003) doi:10.1016/S0378-1097(03)00738-9
  El Ghachi M et al. Identification of multiple genes encoding membrane proteins with undecaprenyl pyrophosphate phosphatase (UppP) activity in Escherichia coli. J Biol Chem 280:18689-95 (2005) doi:10.1074/jbc.M412277200
